Relations between molecules in a Homo sapiens pathway from NCI Pathway Interaction Database.
The pairs below are inferred automatically from reactions and complexes. Any citations are for those, not for the pair itself.

GTP affects ROCK2 [PMID 8641286, 9482732, 10364236, 14528298, 16601072, 17446864 and 3 more].
BUB1 changes the state of PLK1 [PMID 16760428]; PPP2CA, PPP2R1A, PTPA [PMID 16580887].
CCNB1 changes the state of BUB1B [PMID 17785528, 21878504, 21987589]; BUB1 [PMID 16760428, 21878504, 21987589]; ERCC6L [PMID 17218258, 18418076, 21878504, 21987589]; GOLGA2 [PMID 1902553, 7737117, 9150144, 9753325, 10679020, 11238451 and 4 more].
CDC25B changes the state of CCNB1 [PMID 1828290, 1836978, 8119945, 8428594, 8428596, 8440392 and 10 more].
CDK1 changes the state of BUB1B [PMID 16964243, 17785528, 18420821, 18669648, 18691976, 19015317 and 39 more]; BUB1 [PMID 16760428, 18669648, 18691976, 19690332, 20068231, 20097925 and 15 more]; ERCC6L [PMID 17218258, 18418076, 21878504, 21983960, 21987589, 23312004 and 1 more]; GOLGA2 [PMID 1902553, 7737117, 9150144, 9753325, 10679020, 11238451 and 4 more].
CENPU changes the state of MAD2L1BP [PMID 15964272, 17081991].
KIF20A changes the state of PLK1 [PMID 7790358, 12939256, 14734534, 17351640].
NUDC changes the state of PLK1 [PMID 16860740].
ODF2 changes the state of PLK1 [PMID 16966375].
PLK1 changes the state of AURKA [PMID 13678582, 14580337, 16418575, 21347367, 22094468]; BORA [PMID 18378770, 18521620, 23592782, 25742493, 34759346]; CDC20 [PMID 15469984, 15964272, 23643811]; CENPE, NDC80, SPC24 [PMID 15964272]; ECT2 [PMID 17360533, 17488623]; MAD2L1BP [PMID 15964272, 17081991, 21712546, 21857030, 21983960, 22067460 and 10 more]; TPX2 [PMID 16418575]; TUBG1 [PMID 12852856].
Each of PPP2CA, PPP2R1A, PTPA changes the state of SGO1 [PMID 16580887].
RHOA changes the state of ROCK2 [PMID 8641286, 9482732, 10364236, 14528298, 16601072, 17446864 and 3 more].
WEE1 changes the state of CCNB1 [PMID 1384126, 1836978, 8428596, 15350223].
AURKA controls phosphorylation of PLK1 [PMID 10980711, 11854496, 12207013, 15611664, 15713655, 18477460 and 73 more].
BORA controls phosphorylation of PLK1 [PMID 18566290, 18615013].
CCNB1 controls phosphorylation of BUB1B [PMID 17785528]; BUB1 [PMID 16760428]; ERCC6L [PMID 17218258, 18418076]; FBXO5 [PMID 12791267, 15148369, 15469984]; GORASP1, RAB1A [PMID 1902553, 7737117, 9150144, 9753325, 10679020, 11238451 and 4 more]; WEE1 [PMID 15070733, 15350223].
CDC14B controls phosphorylation of FZR1 [PMID 18662541].
CDC25B controls phosphorylation of CDK1 [PMID 1828290, 1836978, 8119945, 8428594, 8428596, 8440392 and 10 more].
CDK1 controls phosphorylation of BUB1B [PMID 16964243, 17785528, 18420821, 18669648, 18691976, 19015317 and 37 more]; BUB1 [PMID 16760428, 18669648, 18691976, 19690332, 20068231, 20097925 and 13 more]; ERCC6L [PMID 17218258, 18418076, 21983960, 23312004, 36719798]; FBXO5 [PMID 12791267, 15148369, 15469984]; GORASP1, RAB1A [PMID 1902553, 7737117, 9150144, 9753325, 10679020, 11238451 and 4 more]; WEE1 [PMID 15070733, 15302935, 15350223, 16085715, 17192257, 18220336 and 24 more].
INCENP controls phosphorylation of BUB1 [PMID 16760428].
KIF20A controls phosphorylation of PRC1 [PMID 7790358, 12939256, 14734534, 17351640].
PAK1 controls phosphorylation of PLK1 [PMID 18427546].
PLK1 controls phosphorylation of BORA [PMID 18378770, 18521620, 23592782, 25742493, 34759346]; BUB1B [PMID 17376779, 17785528, 20016069, 21406692, 21712546, 23079597 and 6 more]; CDC25C [PMID 8703070, 10980711, 11408585, 11897663, 14968113, 18062778 and 3 more]; CLSPN [PMID 16885021, 16885022, 16934469]; FBXO5 [PMID 15148369, 15469984]; KIF2A [PMID 19351716, 25660017]; KIZ [PMID 16980960]; NINL [PMID 12852856]; NUDC [PMID 12679384, 12852857, 16860740, 24069238]; ROCK2 [PMID 17446864]; SGO1 [PMID 18331714]; STAG2 [PMID 11509732, 11931760, 15241476, 15737063, 21987589]; TPT1 [PMID 12167714, 17287340, 18669648, 20562096, 21983960, 23749302 and 9 more]; WEE1 [PMID 7681363, 8515817, 15037762, 15070733, 15350223, 16085715 and 1 more].
Each of PPP1CB, PPP1R12A controls phosphorylation of PLK1 [PMID 18477460, 22365832, 22641346].
RHOA controls phosphorylation of ROCK2 [PMID 17446864].
WEE1 controls phosphorylation of CDK1 [PMID 1384126, 1532335, 1836978, 1850698, 7743995, 7841526 and 269 more].
PLK1 controls transport of KIF2A [PMID 19351716].
Found in complexes with one another: GOLGA2, GORASP1, PLK1, RAB1A [PMID 14681455, 16489344, 26363069, 29225785].
Found in complexes with one another: CENPU, PLK1.
Found in complexes with one another: ERCC6L, PLK1.
Found in complexes with one another: KIF20A, PLK1.
Found in complexes with one another: PLK1, PRC1.
Found in complexes with one another: PPP2CA, PPP2R1A, PTPA [PMID 10681496, 11588171, 12370081, 12506124, 15761952, 18782753].
Found in complexes with one another: AURKA, BORA.
Found in complexes with one another: CCNB1, CDK1 [PMID 7903056, 8070405, 10716937, 11331587, 12006500, 12124778 and 3 more].
Found in complexes with one another: NDC80, SPC24 [PMID 12925767, 14681455, 14699129, 15509863, 15661517, 15824131 and 1 more].
Found in complexes with one another: NINL, TUBG1.
Found in complexes with one another: PPP1CB, PPP1R12A.

Genes (46): AURKA, BORA, BUB1, BUB1B, CCNB1, CDC14B, CDC20, CDC25B, CDC25C, CDK1, CENPE, CENPU, CLSPN, ECT2, ERCC6L, FBXO5, FZR1, GOLGA2, GORASP1, INCENP, KIF20A, KIF2A, KIZ, MAD2L1BP, NDC80, NINL, NUDC, ODF2, PAK1, PLK1, PPP1CB, PPP1R12A, PPP2CA, PPP2R1A, PRC1, PTPA, RAB1A, RHOA, ROCK2, SGO1, SPC24, STAG2, TPT1, TPX2, TUBG1, WEE1
Small molecules (1): GTP

Pathway: PLK1 signaling events